Pathway figure: DR up-regulates intestinal lipid metabolism
Paper: Drosophila Gut—A Nexus Between Dietary Restriction and Lifespan. Ting Lian, et al. Int J Mol Sci. 2018 Dec;19(12):3810. PMC6320777, F2
Automatic matches of the figure's words to Drosophila melanogaster gene names (unchecked): ad, Dr, InR, Ire1, PGRP-LC, Akt, Xbp1, tor, mTor, fkh, Rel, SREBP, Tk, ec, ee, Low

Caption: DR up-regulates intestinal lipid metabolism. Dietary restriction or its mimetics promote the adaptation towards triglyceride usage, increase lipid accumulation and fat storage in the fly gut, and also increase lipid transport to other tissues from the gut. This process is mediated by a range of hormones and pathways including Akt/TOR pathway, microbes regulated IMD pathway, endoplasmic reticulum (ER) stress related IRE1/XBP1 signaling module which ultimately induce the expression of lipid metabolism-related genes or transcription factors such as magro, sugarbabe, and FKH in nucleus. It should be noted that nuclear receptor DHR96 is activated in low cholesterol dietary conditions (cholesterol restriction) which then causes an increase in the transcription of the downstream bifunctional enzyme magro (with both Gastric lipase and cholesterol lipase activity), increasing the digestion of dietary TAG and cholesterol esters in lumen and lipogenesis in ECs. (Lines represent signaling pathways, arrows represent activation and blunt arrows represent inhibition. Light gray lines refer to path which is blocked or inhibited). EC, enterocyte; EE, enteroendocrine cell.
